MNXR169859: 4-phospho-D-erythronate:NAD+ 3-oxidoreductase

Reaction: NADH + CO2 + dihydroxyacetone phosphate = 4-phospho-D-erythronate + NAD(+)
Mass and charge balanced.
Compounds:
- NADH (MNXM10; chebi:57945), C21H27N7O14P2, charge -2, SMILES NC(=O)C1=CN([C@@H]2O[C@H](COP(=O)([O-])OP(=O)([O-])OC[C@H]3O[C@@H](N4C=NC5=C4N=CN=C5N)[C@H](O)[C@@H]3O)[C@@H](O)[C@H]2O)C=CC1
- CO2 (MNXM13; chebi:16526), CO2, charge 0, SMILES O=C=O
- dihydroxyacetone phosphate (MNXM77; chebi:57642), C3H5O6P, charge -2, SMILES O=C(CO)COP(=O)([O-])[O-]
- 4-phospho-D-erythronate (MNXM1407; chebi:58766), C4H6O8P, charge -3, SMILES O=C([O-])[C@H](O)[C@H](O)COP(=O)([O-])[O-]
- NAD(+) (MNXM8; chebi:57540), C21H26N7O14P2, charge -1, SMILES NC(=O)C1=CC=C[N+]([C@@H]2O[C@H](COP(=O)([O-])OP(=O)([O-])OC[C@H]3O[C@@H](N4C=NC5=C4N=CN=C5N)[C@H](O)[C@@H]3O)[C@@H](O)[C@H]2O)=C1
EC numbers: 1.1.1.409 (4-phospho-D-erythronate 3-dehydrogenase)

The same reaction in each source database:
- KEGG R11726 (4-phospho-D-erythronate:NAD+ 3-oxidoreductase): 4-Phospho-D-erythronate + NAD+ <=> Glycerone phosphate + CO2 + NADH + H+
- MetaCyc RXN-18601: 4-phospho-D-erythronate + NAD+ => glycerone phosphate + CO2 + NADH
- Rhea 52408: 4-phospho-D-erythronate + NAD(+) = dihydroxyacetone phosphate + CO2 + NADH
- ModelSEED rxn44828: NAD + 4-Phosphoerythronate = NADH + CO2 + Glycerone-phosphate
